3-oxooctanoate (cpd22823) in ModelSEED biochemistry

formula C8H13O3, charge -1, mass 158.0; SMILES CCCCCC(=O)CC(=O)[O-]; InChIKey FWNRRWJFOZIGQZ-UHFFFAOYSA-M

Synonyms: 3-oxooctanoic acid

MetaCyc CPD-10799

Formed in:
- H2O + OOHL <=> 2-Aminobutan-4-olide + 3-oxooctanoate (rxn20826, EC 3.5.1.97)
- H2O + OOHL <=> L-Homoserine lactone + 3-oxooctanoate (rxn46454)